# Sodium channel subunit beta-4 (gene SCN4B, UniProt Q8IWT1, HMDBP09085, locus 11q23.3)

Organism: Homo sapiens
Location: Membrane; Single-pass type I membrane protein (Probable)
General function: Involved in voltage-gated sodium channel activity
Specific function: Modulates channel gating kinetics. Causes negative shifts in the voltage dependence of activation of certain alpha sodium channels, but does not affect the voltage dependence of inactivation
Domains: V-set (PF07686)

## Associated metabolites
Sodium; Zonisamide (PMID 20025128, 18433351, 20001433, 14704463, 19948168, 15511691, 19557119)

## References
PMID 15489334, PMID 12930796, PMID 17592081